Pathway figure: Characteristics of cellular senescence
Paper: Cellular senescence and senescence‐associated secretory phenotype via the cGAS‐STING signaling pathway in cancer. Tze Mun Loo, et al. Cancer Sci. 2020 Feb;111(2):304-311. PMC7004529, F1
Text mining of the figure suggests these Homo sapiens genes: CDK2, CDK4, CDK6

Caption: The characteristics of cellular senescence. Cellular senescence is triggered by various stressors, such as irradiation, reactive oxygen species (ROS), oncogene activation and telomere shortening. The senescent cells show increased expression of p16INK4a and/or p21WAF1/CIP1, senescence‐associated secretory phenotype (SASP) factors, DNA damage foci and senescence‐associated heterochromatin foci (SAHF) formation. In addition, cell proliferation is inhibited and Lamin B1 expression is decreased. Senescent cell cycle arrest is induced by p16INK4a and/or by p21WAF1/CIP1
